EPN1: pathway-derived functional interactions
Reactome functional interaction network. Organism: Homo sapiens.

EPN1 acts on [activation, same complex, shared input] EGF, EGFR.
EPN1 acts on [catalysis, same complex, shared input] RPS27A, UBA52, UBB, UBC.
EPN1 inhibits (-) [inhibition, same complex, shared input] AAK1, AP2A1, AP2A2, AP2B1, AP2M1, AP2S1, CLTA, CLTB, CLTC, CLTCL1, FCHO1, FCHO2, ITSN1, NECAP1, REPS1, SGIP1.
EPN1 inhibits (-) [inhibition] ADRB2, ARRB1, ARRB2, AVP, AVPR2, CHRM2, DVL2, FZD4, WNT5A.
EPN1 is acted on by [activation] PPP1CA.
EPN1 is acted on by [catalysis] PTPN3.
EPN1 is acted on by [expression control] GABPA.
EPN1 is functionally linked, without direction, to [same complex, same reaction, shared input] EPS15.
EPN1 is functionally linked, without direction, to [same complex, shared input] ACTR2, ACTR3, AMPH, AREG, ARPC1A, ARPC2, ARPC3, ARPC4, ARPC5, BIN1, BTC, CBL, CTTN, DNAJC6, DNM2, EPGN, EPN2, EPS15L1, EREG, FNBP1, FNBP1L, GAK, GAPVD1, GRB2, HBEGF, HGS, HIP1, HIP1R, HSPA8, OCRL, PACSIN2, PIK3C2A, RAB5A, REPS2, SH3GL2, SH3KBP1, SNX9, SPRY1, SPRY2, STAM, STAM2, SYNJ1, SYNJ2, TGFA, TRIP10, UBQLN2, WASL.